Drug: Endralazine mesylate (USAN)
KEGG drug D03994
Also called: Endralazine monomethanesulfonate; Migranal (TN)

Properties
* Formula: C14H15N5O. CH4SO3
* Exact mass: 365.1158
* Mol weight: 365.41

Efficacy
* Antihypertensive

Interactions
* Drug interaction

Class
* Cardiovascular agent
* DG02046  Hydrazinophthalazine derivative

Classification
* Anatomical Therapeutic Chemical (ATC) classification > C CARDIOVASCULAR SYSTEM > C02 ANTIHYPERTENSIVES > C02D ARTERIOLAR SMOOTH MUSCLE, AGENTS ACTING ON > C02DB Hydrazinophthalazine derivatives > C02DB03 Endralazine
* Drug groups > Cardiovascular agent > DG02046  Hydrazinophthalazine derivative > DG00262  Endralazine

Comment
* Hydrazinophthalazine derivative
* ATC code: C02DB03
* Chemical structure group: DG00262

Cross-references
* CAS: 65322-72-7
* PubChem: 47205975
* LigandBox: D03994
